ZNF618
Organism: Homo sapiens
Identifier: Q5T7W0
Protein name: Zinc finger protein 618

Regulation collected from pathway and interaction resources:
AR (Androgen receptor) regulates transcription of ZNF618 [HTRIdb; PMID 20610535]
Binding partners, no direction known: CSNK1D [HINT, HuRI, IntAct; PMID 33961781, 32296183]; CSNK1E [HINT, HuRI, IntAct; PMID 33961781, 32296183]

Intercellular roles and location: intracellular, transmembrane